Relations of Homo sapiens OTOP2 in Comparative Toxicogenomics Database, through Pathway Commons

OTOP2 is affected by 17beta-estradiol [PMID 31614463]; N(alpha)-methyl-L-tryptophan [PMID 31054353]; Resveratrol [PMID 23557933]; benzo[a]pyrene [PMID 27901495, 30157460]; benzo[e]pyrene [PMID 30157460]; diazinon [PMID 22964155]; methapyrilene [PMID 30157460]; paracetamol [PMID 22230336].